Ligand: INSL5
Type: peptide

Targets:
RXFP3 [RXFP3] (antagonist; pKi 7.0; human; PMID 18582868)
RXFP4 [RXFP4] (agonist, full agonist; pEC50 7.0-8.9; human; PMID 15525639, 18682868, 29535183)
RXFP4 [RXFP4] (agonist, full agonist; pIC50 8.0-9.8; human; PMID 15525639, 22257012, 24188028, 26824523, 29535183, 31780677, 26661035, 25043977)
RXFP4 [RXFP4] (agonist, full agonist; pEC50 7.0-7.7; human; PMID 27243554)
RXFP4 [RXFP4] (agonist, full agonist; pKi 7.3-8.8; human; PMID 15525639, 22257012, 18582868, 24188028, 26824523, 31780677, 26661035)